# BI-2536
Type: synthetic organic

Targets:
- bromodomain containing 4 [BRD4] (inhibitor, inhibition; pKd 7.4; human; PMID 24584101)
- polo like kinase 1 [PLK1] (inhibitor, inhibition; pKi 8.5; human; PMID 23103095)
- polo like kinase 1 [PLK1] (inhibitor, inhibition; pIC50 9.1; human; PMID 17291758)
- polo like kinase 2 [PLK2] (inhibitor, inhibition; pIC50 8.5; human; PMID 17291758)
- polo like kinase 3 [PLK3] (inhibitor, inhibition; pIC50 8.1; human; PMID 17291758)